IRX6 (Homo sapiens): relations recorded in Comparative Toxicogenomics Database

IRX6 is affected by 5-aza-2'-deoxycytidine [PMID 23300844]; S-(1,2-dichlorovinyl)-L-cysteine [PMID 35811015]; amosite asbestos [PMID 29626692]; atrazine [PMID 22378314]; benzo[a]pyrene [PMID 27901495]; cisplatin [PMID 23300844]; crocidolite asbestos [PMID 29626692]; doxorubicin [PMID 30031762]; lipopolysaccharide [PMID 35811015]; sunitinib [PMID 31533062]; temozolomide [PMID 31758290].